Neu2, sialidase 2 (Rattus norvegicus)

Lipid-related gene in the LIPID MAPS Proteome Database (LMP012567). Gene ID 29204. UniProt Q5BK97.

Alternate names: sialidase-2; neuraminidase 2; cytosolic sialidase; N-acetyl-alpha-neuraminidase 2;
Map Location: 9q36
Summary: cytosolic enzyme that cleaves sialic acid; involved in the degradation of glycolipids and glycoproteins [RGD, Feb 2006]
KEGG pathways: Other glycan degradation; Sphingolipid metabolism
Reactome pathways: Asparagine N-linked glycosylation; Biosynthesis of the N-glycan precursor (dolichol lipid-linked oligosaccharide, LLO) and transfer to a nascent protein; Glycosphingolipid metabolism; Metabolism; Metabolism of lipids and lipoproteins; Metabolism of proteins; Post-translational protein modification; Sialic acid metabolism; Sphingolipid metabolism; Synthesis of substrates in N-glycan biosythesis
GO function: exo-alpha-(2->3)-sialidase activity (IEA)
GO process: ganglioside catabolic process (IEA); oligosaccharide catabolic process (IEA)
Domains: Sialidase family; Sialidase-2; Sialidases